EC 2.7.10.2: non-specific protein-tyrosine kinase

Reaction catalysed:
- L-tyrosyl-[protein] + ATP = O-phospho-L-tyrosyl-[protein] + ADP + H(+)
Other names: cytoplasmic protein tyrosine kinase
Comments:
- Unlike EC 2.7.10.1, this protein-tyrosine kinase does not have a transmembrane domain.
- In the human genome, 32 non-specific protein-tyrosine kinases have been identified and these can be divided into 10 families.
- Formerly EC 2.7.1.112.
Class: Transferases (EC 2.-.-.-) > Transferring phosphorus-containing groups (EC 2.7.-.-) > Protein-tyrosine kinases (EC 2.7.10.-)
Rhea reactions: L-tyrosyl-[protein] + ATP = O-phospho-L-tyrosyl-[protein] + ADP + H(+) (RHEA:10596)
Cofactors recorded on its proteins: Mg(2+) (34), Mn(2+) (21), Zn(2+) (10), K(+) (5), [3Fe-4S] cluster (1)
Pathways recorded on its proteins:
- Capsule biogenesis; capsule polysaccharide biosynthesis (7)
- Carbohydrate degradation; glycolysis; pyruvate from D-glyceraldehyde 3-phosphate (5)
- Bacterial outer membrane biogenesis; LPS core biosynthesis (1)

Swiss-Prot proteins (229 in 59 organisms):
- Abelson murine leukemia virus: ABL (P00521)
- Ailuropoda melanoleuca (Giant panda): WEE2 (D2HHP1)
- Alcelaphine herpesvirus 1 (strain C500) (AlHV-1) (Malignant catarrhal fever virus): 36 (O36385)
- Aotus nancymaae (Ma's night monkey): LCK (Q5PXS1)
- Arabidopsis thaliana (Mouse-ear cress): CSK (F4HVG8), WEE1 (Q8L4H0), At3g15890 (Q9LSC2)
- Avian erythroblastosis virus (strain S13) (AEV): V-SEA (P23049)
- Avian sarcoma virus (strain PR2257): V-SRC (P15054)
- Avian sarcoma virus (strain PRCII): V-FPS (P00541)
- Avian sarcoma virus (strain S1): V-SRC (P14084)
- Avian sarcoma virus (strain S2): V-SRC (P14085)
- Avian sarcoma virus (strain rASV1441): V-SRC (P00525)
- Bacillus subtilis (strain 168): yveL (P71051), ywqD (P96716)
- Bos taurus (Bovine): TNK2 (Q17R13), EIF2AK3 (A5D791), FYN (A0JNB0), RIPK2 (Q3SZJ2)
- Caenorhabditis briggsae: spe-8 (A8WZ92)
- Caenorhabditis elegans: abl-1 (P03949), ark-1 (G5EBZ8), csk-1 (G5ECJ6), frk-1 (Q22146), sid-3 (Q10925), spe-8 (O01798), src-1 (G5EE56), src-2 (O45539), C03B1.5 (Q11112)
- Calliphora vicina (Blue blowfly) (Calliphora erythrocephala): ABL (P11681)
- Canis lupus familiaris (Dog) (Canis familiaris): FER (Q9TTY2), PRKCD (Q5PU49), WEE2 (E2RSS3), YES1 (Q28923)
- Cyprinus carpio (Common carp): jak1 (Q09178)
- Danio rerio (Zebrafish) (Brachydanio rerio): baz1b (A2BIL7), fyna (Q6EWH2), fynb (F1RDG9), jak1 (O12990), src (Q1JPZ3), wee2 (Q1LX51), yes1 (A1A5H8)
- Dictyostelium discoideum (Social amoeba): splA (P18160), splB (P18161), DDB_G0290471 (Q54G28), DDB_G0283397 (Q54R58)
- Drosophila melanogaster (Fruit fly): Abl (P00522), Ack-like (Q9I7F7), Ack (Q9VZI2), Btk (P08630), FER (P18106), hop (Q24592), Shark (Q24145), Src42A (Q9V9J3), Src64B (P00528), Wee1 (P54350)
- Feline sarcoma virus (strain Gardner-Arnstein) (Ga-FeSV) (Gardner-Arnstein feline leukemia oncovirus B): V-FES (P00542)
- Feline sarcoma virus (strain Gardner-Rasheed): V-FGR (P00544)
- Feline sarcoma virus (strain Hardy-Zuckerman 2): ABL (P10447)
- Feline sarcoma virus (strain Snyder-Theilen): V-FES (P00543)
- Felis catus (Cat) (Felis silvestris catus): FES (P14238), PKM (P11979)
- Fujinami sarcoma virus (FSV): V-FPS (P00530)
- Gallus gallus (Chicken): BTK (Q8JH64), PTK2 (Q00944), FYN (Q05876), JAK2 (Q75R65), SYK (F1N9Y5), LCK (P42683), SRC (P00523), WEE2 (E1BTE1), YES1 (P09324), YRK (Q02977)
- Girardia tigrina (Planarian) (Dugesia tigrina): P42687
- Homo sapiens (Human): ABL1 (P00519), ABL2 (P42684), TNK2 (Q07912), BAZ1B (Q9UIG0), BLK (P51451), BMX (P51813), BTK (Q06187), EIF2AK2 (P19525), EIF2AK3 (Q9NZJ5), PTK2 (Q05397), PTK2B (Q14289), FER (P16591), FES (P07332), FGR (P09769), FRK (P42685), FYN (P06241), HCK (P08631), ITK (Q08881), JAK1 (P23458), JAK2 (O60674), JAK3 (P52333), PRKCD (Q05655), PKM (P14618), SYK (P43405), LCK (P06239), LYN (P07948), MATK (P42679), MELK (Q14680), MTOR (P42345), PKDCC (Q504Y2), PTK6 (Q13882), RIPK2 (O43353), SRC (P12931), SRMS (Q9H3Y6), STK16 (O75716), STYK1 (Q6J9G0), TEC (P42680), TNK1 (Q13470), TXK (P42681), TYK2 (P29597), WEE1 (P30291), WEE2 (P0C1S8), YES1 (P07947), ZAP70 (P43403)
- Hydra vulgaris (Hydra) (Hydra attenuata): HTK16 (P53356), STK (P17713)
- Macaca fascicularis (Crab-eating macaque) (Cynomolgus monkey): HCK (Q95M30)
- Mus musculus (Mouse): Abl1 (P00520), Abl2 (Q4JIM5), Tnk2 (O54967), Baz1b (Q9Z277), Blk (P16277), Bmx (P97504), Btk (P35991), Eif2ak2 (Q03963), Eif2ak3 (Q9Z2B5), Ptk2 (P34152), Ptk2b (Q9QVP9), Fer (P70451), Fes (P16879), Fgr (P14234), Frk (Q922K9), Fyn (P39688), Hck (P08103), Itk (Q03526), Jak1 (P52332), Jak2 (Q62120), Jak3 (Q62137), Prkcd (P28867), Pkm (P52480), Syk (P48025), Lck (P06240), Lyn (P25911), Matk (P41242), Melk (Q61846), Mtor (Q9JLN9), Pkdcc (Q5RJI4), Ptk6 (Q64434), Ripk2 (P58801), Src (P05480), Srms (Q62270), Stk16 (O88697), Styk1 (Q6J9G1), Tec (P24604), Tnk1 (Q99ML2), Txk (P42682), Tyk2 (Q9R117), Wee1 (P47810), Wee2 (Q66JT0), Yes1 (Q04736), Zap70 (P43404)
- Myxococcus xanthus (strain DK1622): masK (Q1DB00)
- Oryctolagus cuniculus (Rabbit): PKM (P11974)
- Oryza sativa subsp. japonica (Rice): WEE1 (Q6Z829)
- Pongo abelii (Sumatran orangutan) (Pongo pygmaeus abelii): JAK2 (Q5RB23)
- Pseudomonas aeruginosa (strain ATCC 15692 / DSM 22644 / CIP 104116 / JCM 14847 / LMG 12228 / 1C / PRS 101 / PAO1): waaP (Q9HUF7)
- Rattus norvegicus (Rat): Tnk2 (Q5U2X5), Eif2ak2 (Q63184), Eif2ak3 (Q9Z1Z1), Ptk2 (O35346), Ptk2b (P70600), Fer (P09760), Fgr (Q6P6U0), Frk (Q62662), Fyn (Q62844), Hck (P50545), Jak2 (Q62689), Jak3 (Q63272), Pkm (P11980), Syk (Q64725), Lck (Q01621), Lyn (Q07014), Matk (P41243), Mtor (P42346), Src (Q9WUD9), Stk16 (P57760), Wee1 (Q63802), Yes1 (F1LM93)
- Rous sarcoma virus (strain H-19): V-SRC (P25020)
- Rous sarcoma virus (strain PA101T): V-SRC (P31693)
- Rous sarcoma virus subgroup A (strain Schmidt-Ruppin) (RSV-SR-A): V-SRC (P00524)
- Rous sarcoma virus subgroup C (strain Prague) (RSV-Pr-C): V-SRC (P00526)
- Rous sarcoma virus subgroup E (strain Schmidt-Ruppin) (RSV-SR-E): V-SRC (P63185)
- Saimiri sciureus (Common squirrel monkey): LCK (Q95KR7)
- Schizosaccharomyces pombe (strain 972 / ATCC 24843) (Fission yeast): wee1 (P07527)
- Spongilla lacustris (Freshwater sponge) (Spongia lacustris): SRK1 (P42686), SRK2 (P42688), SRK3 (P42689), SRK1 (P42690)
- Staphylococcus aureus: capB (P39851)
- Streptococcus agalactiae: cpsD (P0C0T9)
- Streptococcus agalactiae serotype III (strain NEM316): cpsD (Q04663)
- Streptococcus agalactiae serotype Ia (strain ATCC 27591 / A909 / CDC SS700): cpsD (Q3K0T0)
- Streptococcus agalactiae serotype V (strain ATCC BAA-611 / 2603 V/R): cpsD (Q9AFI1)
- Streptococcus pneumoniae: cpsD (Q54520)
- Streptococcus pneumoniae serotype 4 (strain ATCC BAA-334 / TIGR4): cpsD (Q9AHD2)
- Sus scrofa (Pig): FYN (A1Y2K1), JAK2 (O19064), SYK (Q00655), WEE2 (A4PES0)
- Xenopus laevis (African clawed frog): baz1b (A8DZJ1), ptk2 (Q91738), fyn (P13406), src-a (P13115), src-b (P13116), wee1-a (Q8AYK6), wee1-b (Q8QGV2), wee2-a (P47817), wee2-b (O57473), wee2-c (Q6DFE0), yes1 (P10936)
- Xenopus tropicalis (Western clawed frog) (Silurana tropicalis): wee2 (A4QNA8)
- Xiphophorus hellerii (Green swordtail): fyn (P27446), yes (P27447)
- Y73 avian sarcoma virus (Y73SV) (Avian sarcoma virus (strain Y73)): V-YES (P00527)
